Candidate Homo sapiens genes, from OCR of the figure and alias matching: ANGPT2, VPS51, AGTR1, APP, AAAS, AAA1, GPR75, CYBB, DYNC1H1, CHP1, PHB2, CD33, STXBP1, ING1, PLEK, CLEC11A, AKAP13, NSFL1C, H3P37, NOX4, NFATC4, AKT1, AKT2, AKT3, EPHB2, MAPK1, MAPK3, NPPB, NPPA

Caption: In cardiomyocytes, this study is the first to demonstrate that 20-HETE upregulates AT1 receptor expression, thereby amplifying the biological effects of Ang II. Concurrently, Ang II induces CYP4A expression through an AT1 receptor-mediated signaling pathway, promoting 20-HETE production. Subsequently, 20-HETE activates NOX2 and NOX4 via the GPR75 receptor, leading to excessive intracellular ROS generation and mitochondrial oxidative damage. The 20-HETE/GPR75 axis further mediates Ang II-induced intracellular Ca2+ overload, where elevated Ca2+ activate calcineurin (CaN) to form the Ca2+-CaN complex. This complex promotes NFAT3 dephosphorylation and nuclear translocation, thereby activating hypertrophy-associated gene expression and ultimately leading to cardiac hypertrophy
Paper: 20-HETE mediates Ang II-induced cardiac hypertrophy via ROS and Ca2+ signaling in H9c2 cells. Jingyi Han, et al. Sci Rep. 2025;15(NA). PMC11742049, F8
Pathway figure: In cardiomyocytes, this study is the first to demonstrate that 20-HETE upregulates AT1 receptor expression, thereby amplifying the biological effects of Ang II
